4-(N-methyl-N-nitrosamino)-1-(3-pyridyl)-1-butanone
Mustela putorius furo, Comparative Toxicogenomics Database, MeSH C016583

Interactions in context:
- [beta Carotene co-treated with alpha-Tocopherol co-treated with Ascorbic Acid] inhibits the reaction [4-(N-methyl-N-nitrosamino)-1-(3-pyridyl)-1-butanone results in increased expression of BAX protein] (PMID 16401635)
- [4-(N-methyl-N-nitrosamino)-1-(3-pyridyl)-1-butanone co-treated with Smoke] affects the expression of IGFBP3 mRNA (PMID 17278094)
- [4-(N-methyl-N-nitrosamino)-1-(3-pyridyl)-1-butanone co-treated with Smoke] results in increased expression of IGFBP3 protein (PMID 17278094)
- [beta Carotene co-treated with alpha-Tocopherol co-treated with Ascorbic Acid] inhibits the reaction [4-(N-methyl-N-nitrosamino)-1-(3-pyridyl)-1-butanone results in increased phosphorylation of MAPK1 protein] (PMID 16401635)
- [beta Carotene co-treated with alpha-Tocopherol co-treated with Ascorbic Acid] inhibits the reaction [4-(N-methyl-N-nitrosamino)-1-(3-pyridyl)-1-butanone results in increased phosphorylation of MAPK3 protein] (PMID 16401635)
- [beta Carotene co-treated with alpha-Tocopherol co-treated with Ascorbic Acid] inhibits the reaction [4-(N-methyl-N-nitrosamino)-1-(3-pyridyl)-1-butanone results in increased phosphorylation of MAPK8 protein] (PMID 16401635)
- [beta Carotene co-treated with alpha-Tocopherol co-treated with Ascorbic Acid] inhibits the reaction [4-(N-methyl-N-nitrosamino)-1-(3-pyridyl)-1-butanone results in increased phosphorylation of PCNA protein] (PMID 16401635)
- [beta Carotene co-treated with alpha-Tocopherol co-treated with Ascorbic Acid] inhibits the reaction [4-(N-methyl-N-nitrosamino)-1-(3-pyridyl)-1-butanone results in increased expression of TP53 protein] (PMID 16401635)
- [beta Carotene co-treated with alpha-Tocopherol co-treated with Ascorbic Acid] inhibits the reaction [4-(N-methyl-N-nitrosamino)-1-(3-pyridyl)-1-butanone results in increased phosphorylation of TP53 protein] (PMID 16401635)
